Heme O biosynthesis in Haloquadratum walsbyi (strain DSM 16790 / HBSQ001)

Class: Porphyrin-containing compound metabolism

Sub-pathway: heme O from protoheme
Step 1 of 1: Protoheme IX farnesyltransferase, gene ctaB (HQ_1577A), UniProt Q18JU9, EC 2.5.1.141
  heme b + (2E,6E)-farnesyl diphosphate + H2O = Fe(II)-heme o + diphosphate [RHEA:28070]
  Location: Cell membrane; Multi-pass membrane protein
